# ZNF362 (zinc finger protein 362)

Organism: Homo sapiens
Source: CollecTRI
Content: signed transcription factor to target gene interactions collected from curated and text-mined resources

Targets with no sign in the literature, counted as activated by default (22):
- AATF (apoptosis antagonizing transcription factor): ExTRI; PMID 23801113
- ACAT1 (acetyl-CoA acetyltransferase 1): ExTRI; PMID 21994792
- CIITA (class II major histocompatibility complex transactivator): ExTRI; PMID 11152485
- CRH (corticotropin releasing hormone): ExTRI; PMID 8276145
- FGFR1 (fibroblast growth factor receptor 1): ExTRI; PMID 9808153
- GSTP1 (glutathione S-transferase pi 1): ExTRI; PMID 7646815
- HBB (hemoglobin subunit beta): ExTRI; PMID 8620889
- HRAS (HRas proto-oncogene, GTPase): ExTRI; PMID 7829490
- HTR1A (5-hydroxytryptamine receptor 1A): ExTRI; PMID 10713139
- IFNB1 (interferon beta 1): ExTRI; PMID 3856253
- IGF1 (insulin like growth factor 1): ExTRI; PMID 7828549
- KDR (kinase insert domain receptor): ExTRI; PMID 15016828
- MBP (myelin basic protein): ExTRI; PMID 8818966
- MDM2 (MDM2 proto-oncogene): ExTRI; PMID 11085543
- MMP10 (matrix metallopeptidase 10): ExTRI; PMID 16054593
- NODAL (nodal growth differentiation factor): ExTRI; PMID 10375854
- PSG5 (pregnancy specific beta-1-glycoprotein 5): ExTRI; PMID 7646815
- REG1A (regenerating family member 1 alpha): ExTRI; PMID 10769629
- RNASE2 (ribonuclease A family member 2): ExTRI; PMID 19115260
- SLC4A1 (solute carrier family 4 member 1 (Diego blood group)): ExTRI; PMID 12832463
- TIMP1 (TIMP metallopeptidase inhibitor 1): ExTRI; PMID 12571843
- U2AF1 (U2 small nuclear RNA auxiliary factor 1): ExTRI; PMID 7646815
